Tricarboxylic acid cycle in Helicobacter acinonychis (strain Sheeba)

Class: Carbohydrate metabolism

Sub-pathway: oxaloacetate from (S)-malate (quinone route)
Step 1 of 1: Probable malate:quinone oxidoreductase, gene mqo (Hac_1519), UniProt Q17VT7, EC 1.1.5.4
  (S)-malate + a quinone = a quinol + oxaloacetate [RHEA:46012]
  Cofactors: FAD
  Evidence for the pathway: by sequence model
